# Penicillin-binding protein 1C (pbpC, PA2272); also called PBP-1c, PBP1c, Penicillin-insensitive transglycosylase, Peptidoglycan TGase, Transpeptidase-like module

Organism: Pseudomonas aeruginosa PAO1
Location: Cell inner membrane; Single-pass type II membrane protein
General function: Involved in catalytic activity
Specific function: Cell wall formation. The enzyme has a penicillin- insensitive transglycosylase N-terminal domain (formation of linear glycan strands) and a transpeptidase C-terminal domain which may not be functional

## Reactions
Undecaprenyl-diphospho-N-acetylmuramoyl-(N-acetylglucosamine)-L-alanyl-D-glutamyl-meso-2,6-diaminopimeloyl-D-alanyl-D-alanine + two linked disacharide pentapeptide murein units (uncrosslinked, middle of chain) => Hydrogen ion + Undecaprenyl diphosphate + three linked disacharide pentapeptide murein units (uncrosslinked, middle of chain)

## Metabolites
Hydrogen ion; lipid II(A); N-Acetylmuramoyl-L-alanyl-D-glutamyl-L-lysyl-D-alanyl-D-alanine-diphosphoundecaprenyl-N-acetylglucosamine; Undecaprenyl diphosphate; Undecaprenyl-diphospho-N-acetylmuramoyl-(N-acetylglucosamine)-L-alanyl-D-glutaminyl-meso-2,6-diaminopimeloyl-D-alanyl-D-alanine; Undecaprenyl-diphospho-N-acetylmuramoyl-(N-acetylglucosamine)-L-alanyl-D-glutamyl-meso-2,6-diaminopimeloyl-D-alanyl-D-alanine

## Gene Ontology
Component: cell part; cell wall; external encapsulating structure; peptidoglycan-based cell wall
Function: binding; catalytic activity; drug binding; penicillin binding
Process: aminoglycan metabolic process; carbohydrate metabolic process; cell wall biogenesis; cell wall organization or biogenesis; cellular cell wall organization or biogenesis; cellular component organization or biogenesis; glycosaminoglycan metabolic process; metabolic process; peptidoglycan biosynthetic process; peptidoglycan metabolic process; peptidoglycan-based cell wall biogenesis; polysaccharide metabolic process; primary metabolic process